Curated chemical-gene interactions, Comparative Toxicogenomics Database
Organism: Homo sapiens

The compound analog affects the localization of protein:
- FBL (PMID 10942594)

Compound: potassium hexachloropalladate(IV) (MeSH C532828)
